Farnesyl pyrophosphate synthetase (gene FDPS, UniProt Q8WMY2, BMDBP00864)

Organism: Bos taurus
Type: enzyme
EC: 2.5.1.10, 2.5.1.1
General function: Coenzyme transport and metabolism
Specific function: Key enzyme in isoprenoid biosynthesis which catalyzes the formation of farnesyl diphosphate (FPP), a precursor for several classes of essential metabolites including sterols, dolichols, carotenoids, and ubiquinones. FPP also serves as substrate for protein farnesylation and geranylgeranylation. Catalyzes the sequential condensation of isopentenyl pyrophosphate with the allylic pyrophosphates, dimethylallyl pyrophosphate, and then with the resultant geranylpyrophosphate to the ultimate product farnesyl pyrophosphate (By similarity).

Associated metabolites:
Dimethylallylpyrophosphate; Geranyl-PP; Isopentenyl pyrophosphate

Pathways:
Farnesyl diphosphate biosynthesis; Farnesyl diphosphate from geranyl diphosphate and isopentenyl diphosphate: step 1/1.; Geranyl diphosphate biosynthesis; Geranyl diphosphate from dimethylallyl diphosphate and isopentenyl diphosphate: step 1/1; Isoprenoid biosynthesis